Causal activity model. Organism: Saccharomyces cerevisiae S288C.

1. hexokinase activity, enabled by GLK1 [automatically integrated combinatorial: GO_REF:0000123]
   ATP(4-) + D-mannopyranose => hydron + ADP(3-) + D-mannopyranose 6-phosphate [GO_REF:0000123]
   occurs in: cytosol [GO_REF:0000123]
   part of: mannose catabolic process [GO_REF:0000123]
   provides input for step 4 (PMI40 mannose-6-phosphate isomerase activity) [automatically integrated combinatorial: GO_REF:0000123]
2. hexokinase activity, enabled by HXK1 [automatically integrated combinatorial: GO_REF:0000123]
   ATP(4-) + D-mannopyranose => D-mannopyranose 6-phosphate + ADP(3-) + hydron [GO_REF:0000123]
   occurs in: cytosol [GO_REF:0000123]
   part of: mannose catabolic process [GO_REF:0000123]
   provides input for step 4 (PMI40 mannose-6-phosphate isomerase activity) [automatically integrated combinatorial: GO_REF:0000123]
3. hexokinase activity, enabled by HXK2 [automatically integrated combinatorial: GO_REF:0000123]
   D-mannopyranose + ATP(4-) => D-mannopyranose 6-phosphate + hydron + ADP(3-) [GO_REF:0000123]
   occurs in: cytosol [GO_REF:0000123]
   part of: mannose catabolic process [GO_REF:0000123]
   provides input for step 4 (PMI40 mannose-6-phosphate isomerase activity) [automatically integrated combinatorial: GO_REF:0000123]
4. mannose-6-phosphate isomerase activity, enabled by PMI40 [automatically integrated combinatorial: GO_REF:0000123]
   D-mannopyranose 6-phosphate => beta-D-fructofuranose 6-phosphate(2-) [GO_REF:0000123]
   occurs in: cytosol [GO_REF:0000123]
   part of: mannose catabolic process [GO_REF:0000123]

Gene products: GLK1, HXK1, HXK2, PMI40

Model: mannose degradation